Pathway figure: Evolutionary convergence of circadian-aging pathways
Paper: Circadian system and aging: where both times interact. Claudia García Cobarro, et al. Front Aging. 2025;6(NA). PMC12575272, F4
Text mining of the figure suggests these Homo sapiens genes: PER2, MTOR, BMAL1, IGF1

Caption: Evolutionary convergence of circadian-aging pathways. Schematic representation of the main interconnected pathways linking aging and the circadian system in long-lived species. In pink, the naked mole-rat exhibits a robust insulin/glucose signaling pathway, downregulated mTORC1 and upregulated mTORC2 pathways, and a strong circadian system. In blue, cavefish display enhanced DNA repair activity and dampened circadian rhythms due to constant external conditions. However, their circadian system remains highly plastic, likely due to an enhanced sensory system. In yellow, whales exhibit increased DNA repair capacity, robust PI3K/AKT and insulin/IGF-1 signaling pathways, and high behavioral plasticity associated with rapid Bmal1 evolution. The central gear symbolizes conserved mechanisms potentially involved in lifespan extension and regulated by the circadian system: insulin/IGF-1 signaling, glucose metabolism, and mTOR pathway modulation
